Unc45b (MGI:MGI:2443377)
Organism: Mus musculus
Type: Gene Ontology causal activity model

Annotated activities:
- Unc45b has Hsp90 protein binding [PMID 18478096]
- Unc45b acts causally upstream of or within protein folding [PMID 18326487]
Other statements:
- Unc45b (located in cytosol) [PMID 18478096]